Reaction: Long-chain (3R)-3-hydroxyacyl-[acyl-carrier protein] (MNXM1562558) = Long-chain trans-2-enoyl-[acyl-carrier protein] (MNXM1562559) + H2O (WATER)
Mass and charge balanced.

The same reaction in each source database:
- KEGG: Long-chain (3R)-3-hydroxyacyl-[acyl-carrier protein] <=> Long-chain trans-2-enoyl-[acyl-carrier protein] + H2O

Names: long-chain-(3R)-3-hydroxyacyl-[acyl-carrier protein] hydro-lyase (long-chain trans-2-enoyl-[acyl-carrier protein]-forming)
EC numbers: 4.2.1.-
Source identifiers: KEGG R13260
MetaNetX MNXR199258
